Pathway figure: Interaction of AEA with CB and TRPV1 receptors and its metabolism by FAAH and COX-2
Paper: The case for the development of novel analgesic agents targeting both fatty acid amide hydrolase and either cyclooxygenase or TRPV1. CJ Fowler, et al. Br J Pharmacol. 2009 Feb;156(3):412-419. PMC2697682, F1
Possible Homo sapiens genes, matched automatically to the figure's text: TRPV1, FAAH, MT-CO1

Caption: Interaction of AEA with CB and TRPV1 receptors and its metabolism by FAAH and COX-2. Normally, AEA is an order of magnitude more potent as an agonist at CB receptors than at TRPV1 receptors. However inflammatory conditions sensitize TRPV1 receptors to AEA ( and references therein). AEA is primarily metabolized by FAAH to produce AA, but can also act as a substrate for COX-2 to produce PG-EAs. It is not known whether these metabolites, which are biologically active, are involved in inflammatory pain, but the COX-2 pathway represents an alternative metabolic route for AEA when FAAH is inhibited (review, see ). Other metabolic pathways, such as lipoxygenase and P450 oxidative metabolism, are not shown in the figure for reasons of simplicity. AA, arachidonic acid; AEA, anandamide; CB, cannabinoid; COX, cyclooxygenase; FAAH, fatty acid amide hydrolase; PG, prostaglandin; PG-EA, prostaglandin ethanolamide; TRPV1, transient receptor potential vanilloid 1.
